Data on one enzyme class from the literature (BRENDA) (part 4 of 6)
Reaction: (+)-Camphor + reduced putidaredoxin + O2 = (+)-exo-5-hydroxycamphor + oxidized putidaredoxin + H2O
Variants in Pseudomonas putida: F87L/Y96F (enhanced binding and oxidation of (+)-alpha-pinene) [Bell 2003b]; F87W/Y96F (enhanced binding and oxidation of (+)-alpha-pinene) [Bell 2003b]; F87W/Y96F/L244A (enhanced binding and oxidation of (+)-alpha-pinene, production of 86% (+)-cis-verbenol + 5% (+)-verbenone) [Bell 2003b]; F87W/Y96F/L244A/V247L (enhanced binding and oxidation of (+)-alpha-pinene) [Bell 2003b]; F87W/Y96F/V247L (enhanced binding and oxidation of (+)-alpha-pinene) [Bell 2003b]; Y96F (enhanced binding and oxidation of (+)-alpha-pinene) [Bell 2003b]; Y96F/L244A/V247L (enhanced binding and oxidation of (+)-alpha-pinene, production of 55% (+)-cis-verbenol + 32% (+)-verbenone) [Bell 2003b]; Y96F/V247L (enhanced binding and oxidation of (+)-alpha-pinene) [Bell 2003b]; C334A (spectroscopically and enzymatically identical to wild-type, but does not form dimers in solution) [Wei 2005]; L358P (in absence of putidaredoxin, mutant shows ring-current signals typical for wild-type enzyme in presence of putidaredoxin, heme-environment of mutant mimics that of the putidaredoxin-bound wild-type, mutant accepts nonphysiological electron donors dithionite and ascorbic acid) [Tosha 2004]; a facile way to significantly enhance the catalytic efficiency of the P450cam system by the coupling of its native electron transfer system with enzymatic NADH regeneration catalyzed by glycerol dehydrogenase in Escherichia coli whole cell biocatalysts, production of (+)-exo-5-hydroxycamphor and 5-keto-camphor, overview [Mouri 2006a]; D38A (site-directed mutagenesis, the mutant shows altered electron transfer activity with higher Kd values for ferric P450cam and about 20% of the first electron transferring ability compared to the wild-type enzyme, the mutant forms a complex with 1,3-dimethoxy-5-methyl-1,4-benzoquinone) [Kuznetsov 2006]; D38N (site-directed mutagenesis, the mutant shows altered electron transfer activity with higher Kd values for ferric P450cam and about 20% of the first electron transferring ability compared to the wild-type enzyme) [Kuznetsov 2006]; construction of the deletion mutant DELTA106, the mutant shows reduced electron transfer activity and increased Kd values for ferric P450cam compared to the wild-type enzyme [Kuznetsov 2006]; R66A (site-directed mutagenesis, reduced mutant electron transfer activity and increased Kd values for ferric P450cam compared to the wild-type enzyme) [Kuznetsov 2006]; R66E (site-directed mutagenesis, reduced mutant electron transfer activity and increased Kd values for ferric P450cam compared to the wild-type enzyme) [Kuznetsov 2006]
Variants in Pseudomonas putida: W106A (site-directed mutagenesis, the mutant shows altered electron transfer activity with higher Kd values for ferric P450cam and about 20% of the first electron transferring ability compared to the wild-type enzyme) [Kuznetsov 2006]; W106F (site-directed mutagenesis, reduced mutant electron transfer activity and increased Kd values for ferric P450cam compared to the wild-type enzyme) [Kuznetsov 2006]; Y33A (site-directed mutagenesis, reduced mutant electron transfer activity and increased Kd values for ferric P450cam compared to the wild-type enzyme) [Kuznetsov 2006]; Y33F (site-directed mutagenesis, reduced mutant electron transfer activity and increased Kd values for ferric P450cam compared to the wild-type enzyme) [Kuznetsov 2006]; T101V (site-directed mutagenesis, the mutant shows decreased thermal stability of the heme active site and reaction intermediates in the reaction, equilibrium unfolding compared to the wild-type enzyme) [Manna 2006]; L358P (site-directed mutagenesis, spin-state equilibrium in the L358P mutant is more sensitive to K+ than the wild-type enzyme) [OuYang 2006]; construction of a catalytically active recombinant Escherichia coli whole cell biocatalyst harboring a cytochrome P450cam monooxygenase system from Pseudomonas putida coupled with enzymatic cofactor putidaredoxin mutant C73S/C85S regeneration, the cofactor mutant is 2fold more effective than the wild-type putidaredoxin [Mouri 2006b]; Y96A (site-directed mutagenesis, the mutant gains the ability to hydroxylate indole to 3-hydroxyindole) [Celik 2005]; Y96C (site-directed mutagenesis, the mutant gains the ability to hydroxylate indole to 3-hydroxyindole) [Celik 2005]; Y96G (site-directed mutagenesis, the mutant gains the ability to hydroxylate indole to 3-hydroxyindole) [Celik 2005]; Y96M (site-directed mutagenesis, the mutant gains the ability to hydroxylate indole to 3-hydroxyindole) [Celik 2005]; Y96Q (site-directed mutagenesis, the mutant gains the ability to hydroxylate indole to 3-hydroxyindole) [Celik 2005]; Y96S (site-directed mutagenesis, the mutant gains the ability to hydroxylate indole to 3-hydroxyindole) [Celik 2005]; Y96T (site-directed mutagenesis, the mutant gains the ability to hydroxylate indole to 3-hydroxyindole) [Celik 2005]; C357M (site-directed mutagenesis, comparison of the mutant structure to the wild-type one) [Murugan 2005]; T252A (site-sirected mutagenesis, comparison of substrate binding properties to the wild-type enzyme, overview) [Davydov 2005]
Variants in Pseudomonas putida: D251N (site-directed mutagenesis, the mutant shows altered conformation of the I helix groove and misses the catalytically important water molecules in the dioxygen complex leading to lower catalytic activity and slower proton transfer to the dioxygen ligand compared to the wild-type enzyme) [Nagano 2005]; T252A (site-directed mutagenesis, the mutant does not show altered conformation of the I helix groove and the catalytically important water molecules in the dioxygen complex) [Nagano 2005]; establishment of a functional CYP101-system in a cell-like aqueous compartment build by a stable water-oil emulsion with the non-ioninc surfactant tetraethylene glycol dodecyl ether in micro-scale, the enzyme is not active in an organic-aqueous biphasic system, e.g. with etahnol or glycol, incorporating an NADH-regeneration system using recombinant His-tagged bacterial glycerol dehydrogenase, method optimization, overview [Michizoe 2005]; Y75F (the mutant shows an altered active site structure influencing catalysis) [Spolitak 2006]; Y96F (the mutant shows an altered active site structure influencing catalysis) [Spolitak 2006]; Y96F/Y75F (the mutant shows an altered active site structure influencing catalysis) [Spolitak 2006]; T252A (the mutant can epoxidize olefins like 5-methylenyl-camphor, but is ineffective in camphor hydroxylation) [Hirao 2006]; L244A/C334A (site-directed mutagenesis, mutation C334A prevents adventitious dimerization to facilitate crystallization but has no further effect on structure or activity of the enzyme, the L244A mutation leads to a highly increased Km and reduced activity for imidazole, but not for for 1-methylimidazole, and altered binding of imidazole to the active site and the active site heme involving residue Val247, overview) [Verras 2006]; T252A (non-productive H2O2 generation is dominant, does not oxidize camphor, substrate binding affinity is similar to that of the wild-type enzyme) [Kim 2008]; T252N (has comparable turnover number but higher Km value relative to the wild-type enzyme, due to a decrease in the camphor binding affinity, non-productive H2O2 generation is negligible) [Kim 2008]; T252N/V253T (has comparable turnover number but higher Km value relative to the wild-type enzyme, due to a decrease in the camphor binding affinity, non-productive H2O2 generation is negligible) [Kim 2008]; C334A (is identical spectroscopically and enzymatically to wild-type but does not dimerize in solution at high concentrations) [Pochapsky 2009]
Variants in Pseudomonas putida: S190D (does not show any significant change in the rate constants of the substrate association, has almost no effect on the activation energy of substrate binding to the enzyme) [Behera 2008]; T192E (rate constants of the substrate association is much lower compared to the wild-type, activation energy for the substrate association is significantly higher in the T192E mutant compared to the S190D mutant or the wild-type enzyme) [Behera 2008]; removal of heme-7-propionate decreases the (+)-camphor affinity by approximately 3fold, but exerts less of an influence on the other steps of the catalytic cycle of the monooxygenation reaction catalyzed by P450cam, does not exert an influence on the structure and electronic properties of the heme [Hayashi 2009]; in contrast to the wild-type, the more hydrophobic sites of the Tyr-to-Phe variants, compared to that of wild-type, favor homolysis more strongly and lead to considerable fractions of the Cpd II like species in reactions with peracids, especially at higher pH [Spolitak 2008]; Y75F (reaction with meta-chloroperbenzoic acid at 25°C, pH 8.0, is similar to that with the Y96F variant, although slightly more Cpd I (and possibly some Cpd ES) is present) [Spolitak 2008]; Y96F (reaction with peracetic acid at pH 8.0, 25°C, is similar to that with meta-chloroperbenzoic acid, except that even with 2.4 mM peracetic acid, all steps are slower than those with 0.150 mM meta-chloroperbenzoic acid) [Spolitak 2008]; Y96F/Y75F (mutants produce changes in hydrogen bonding patterns and increase hydrophobicity that affect the ratio of heterolytic to homolytic pathways in reactions with cumene hydroperoxide, resulting in a shift of this ratio from 84/16 for wild-type to 72/28 for the Y96F/Y75F double mutant) [Spolitak 2008]; C334A (mutant, that is spectroscopically and enzymatically identical to wild-type CYP101 enzyme, but does not form dimers in solution, and so is more suitable for solution NMR studies than wild-type enzyme) [OuYang 2008]; P89I (yields a mixture of both bound camphor orientations, that seen in putidaredoxin-free and that seen in putidaredoxin-bound CYP101. A mutation in CYP101 that destabilizes the cis conformer of the Ile-88-Pro-89 amide bond results in weaker binding of putidaredoxin) [OuYang 2008]; Y29F (the cis conformer is destabilized by the absence of the hydrogen bond between the carbonyl oxygen of Ile-88 and the Tyr-29 hydroxyl group) [OuYang 2008]; C334A (the mutation of P450cam increases the protein stability compared to the wild-type enzyme) [Lee 2010, Asciutto 2011]
Variants in Pseudomonas putida: I396A (site-directed mutagenesis, the substrate specificity is altered compared to the wild-type enzyme) [Hoffmann 2011]; I396G (site-directed mutagenesis, the substrate specificity is altered compared to the wild-type enzyme) [Hoffmann 2011]; I396V (site-directed mutagenesis, the substrate specificity is altered compared to the wild-type enzyme) [Hoffmann 2011]; M395I (site-directed mutagenesis, the substrate specificity is altered compared to the wild-type enzyme) [Hoffmann 2011]; M96Y (site-directed mutagenesis, the substrate specificity is altered compared to the wild-type enzyme) [Hoffmann 2011]; establishment of an in vitro screening system for P450cam selecting variants by the activity on NADH [Hoffmann 2011]; N244L (site-directed mutagenesis, the substrate specificity is altered compared to the wild-type enzyme) [Hoffmann 2011]; T297D (site-directed mutagenesis, the substrate specificity is altered compared to the wild-type enzyme) [Hoffmann 2011]; V87F (site-directed mutagenesis, the substrate specificity is altered compared to the wild-type enzyme) [Hoffmann 2011]; C334A (site-directed mutagenesis, the C334A mutant is spectroscopically and enzymatically identical to the wild type but does not form dimers in solution, and so is more suitable for NMR structure analysis than the wild type enzyme) [Asciutto 2012]; G326A (site-directed mutagenesis in order to decrease the flexibility of the polypeptide at that point, spin state fractions with different substrates and compared to the wild-type enzyme. The mutant shows 40% reduced activity compared to the wild-type enzyme) [Dang 2011]; generation of a G327 insertion mutant in order to determine whether the length of the helix played a role in the sensitivity of the K' helix to substrate, the insertion mutant fails to express [Dang 2011]; C136S (site-directed mutagenesis, putidaredoxin binding compared to wild-type) [Kelly 2015]; C285S (site-directed mutagenesis, putidaredoxin binding compared to wild-type) [Kelly 2015]; C58S (site-directed mutagenesis, putidaredoxin binding compared to wild-type) [Kelly 2015]; C85S (site-directed mutagenesis, putidaredoxin binding compared to wild-type) [Kelly 2015]; E14C/S29C/C85S/C73S (site-directed mutagenesis, putidaredoxin binding compared to wild-type) [Kelly 2015]; Q227C (site-directed mutagenesis, putidaredoxin binding compared to wild-type) [Kelly 2015]; Q272C (site-directed mutagenesis, putidaredoxin binding compared to wild-type) [Kelly 2015]
Variants in Pseudomonas putida: S190C (site-directed mutagenesis, putidaredoxin binding compared to wild-type) [Kelly 2015]; S48C (site-directed mutagenesis, putidaredoxin binding compared to wild-type) [Kelly 2015]; C357U (site-directed mutagenesis, selenocysteine increases the affinity for oxygen 3-4-fold and accelerates the formation of superoxide 50fold, but the net effect of the C357U mutation on substrate hydroxylation is minimal because the second electron transfer step is much faster than superoxide formation under normal turnover conditions. As a consequence, selenocysteine is an excellent surrogate for the proximal cysteine in P450cam, maintaining both high monooxygenase activity and coupling efficiency) [Vandemeulebroucke 2015]; C357U/R365L/E366Q (site-directed mutagenesis, structural, electronic, and catalytic properties of cytochrome P450cam are subtly altered when the cysteine that coordinates to the heme iron is replaced with a selenocysteine, mapping of the effects of the sulfur-to-selenium substitution on the individual steps of the catalytic cycle. The more electron-donating selenolate ligand has only negligible effects on substrate, product, and oxygen binding, electron transfer, catalytic turnover, and coupling efficiency. Off-pathway reduction of oxygen to give superoxide is the only step significantly affected by the mutation. Incorporation of selenium accelerates this uncoupling reaction approximately 50fold compared to sulfur, but because the second electron transfer step is much faster, the impact on overall catalytic turnover is minimal. Quantum mechanical calculations, overview. Steady-state kinetic analysis revealed that the selenocysteine substitution has essentially no effect on the specific catalytic activity or the binding interaction with the electron donor Pdx, as both kcat and KM,Pdx are very similar for wild-type and mutant enzymes) [Vandemeulebroucke 2015]; R365L/E366Q (site-directed mutagenesis) [Vandemeulebroucke 2015]; C334A (site-directed mutagenesis, the mutation reduces protein aggregation, but has no effect on catalytic activity) [Basom 2017]; Y96C/C334A (site-directed mutagenesis, substrate recognition and binding compared to the wild-type, conformational selection mechanism) [Basom 2017]; Y96F/C334A (site-directed mutagenesis, substrate recognition and binding compared to the wild-type, conformational selection mechanism) [Basom 2017]; Y96N/C334A (site-directed mutagenesis, substrate recognition and binding compared to the wild-type, conformational selection mechanism) [Basom 2017]
Variants in Pseudomonas putida: Q227C (mutation used for double electron-electron resonance studies) [Liou 2017]; Q272C (mutation used for double electron-electron resonance studies) [Liou 2017]; S190C (mutation used for double electron-electron resonance studies. Residues S48C and S190C are at opposite ends of the substrate access channel to provide a longer distance measurement) [Liou 2017]; S48C (mutation used for double electron-electron resonance studies. Residues S48C and S190C are at opposite ends of the substrate access channel to provide a longer distance measurement) [Liou 2017]; D97F/P122L/Q183L/L244Q (mutant isolated by Sequence Saturation Mutagenesis, converts 3-chloroindole to isatin) [Kammoonah 2018]; E156G/V247F/V253G/F256S (mutant isolated by Sequence Saturation Mutagenesis, shows the highest maximal velocity in the conversion of 3-chloroindole to isatin) [Kammoonah 2018]; G120A/Y179H/G248S/D297H (mutant isolated by Sequence Saturation Mutagenesis, converts 3-chloroindole to isatin) [Kammoonah 2018]; G60S/Y75H (mutant isolated by Sequence Saturation Mutagenesis, shows highest Km/kcat values for the conversion of 3-chloroindole to isatin) [Kammoonah 2018]; G93C/K314R/L319M (mutant isolated by Sequence Saturation Mutagenesis, converts 3-chloroindole to isatin) [Kammoonah 2018]; T56A/N116H/D297N (mutant isolated by Sequence Saturation Mutagenesis, shows highest Km/kcat values for the conversion of 3-chloroindole to isatin) [Kammoonah 2018]; Y179H (mutant isolated by Sequence Saturation Mutagenesis, converts 3-chloroindole to isatin) [Kammoonah 2018]; construction of a fusion enzyme composed of enzyme P450cam and putidaroxin reductase, i.e. P450cam-PdR, kinetic model based on two-site binding of putidaredoxin by P450cam-PdR and inactive dimer formation of the fusion protein. Fusion co-expression with putidaredoxin results in a functional system with in vivo camphor oxidation activity comparable to the wild-type system , but P450cam-PdR is a class I P450 fusion protein that exhibits significantly more favorable catalytic behavior than that of the wild-type system. Further oxidation of 5-exo-hydroxycamphor to 5-oxo-camphor by the fusion enzyme is 39% lower than for the native system [Johnson 2016]; D125A (site-directed mutagenesis) [Hiruma 2014b]; H352A (site-directed mutagenesis) [Hiruma 2014b]; H361A (site-directed mutagenesis) [Hiruma 2014b]; interaction analysis of enzyme wild-type and mutant (D125A, H352A, and H361A) proteins with putidaredoxxin wild-type and mutant (Y33A, S42A, and S44A) proteins, kinetics, overview [Hiruma 2014b]
Variants in Pseudomonas putida: L244F/V247L (site-directed mutagenesis, the mutant exhibits moderate to high R-selectivity toward ethylmethylbenzene substrates and shows a narrow width of the binding pocket) [Eichler 2016]; L244N/V247L (site-directed mutagenesis, the mutant displays the highest S-selectivity toward substrates 1-ethyl-2-methylbenzene and 1-ethyl-3-methylbenzene, and low R-selectivity toward 1-ethyl-4-methylbenzene and shows a narrow width of the binding pocket) [Eichler 2016]; M184V/T185F (site-directed mutagenesis, the mutation introduces changes above the heme plane, prefers S-orientation of 1-ethyl-4-methylbenzene in the binding pocket of mutant, enantioselectivities of 1-ethyl-2-methylbenzene and 1-ethyl-3-methylbenzene are similar to the wild-type enzyme) [Eichler 2016]; enantioselectivity of a library of active-site mutants of chimeric P450cam-RhFRed towards the benzylic hydroxylation of structurally related regioisomers of ethylmethylbenzene, computational molecular modeling, overview [Eichler 2016]; Y96F (site-directed mutagenesis) [Eichler 2016]; T252A (mutant displays an additional coupling pathway responsible for the epoxidation of 5-methylenylcamphor. During the reaction, camphor cannot prevent H2O2 release and hence the T252A mutant does not oxidize camphor) [Wang 2015]; Y96F (site-directed mutagenesis, population and dynamics of the conformational states are largely unaltered by the Y96F mutation compared to the wild-type enzyme) [Basom 2015]; C357U (site-directed mutagenesis, the engineered gene contains the requisite UGA codon for selenocysteine, the sulfur-to-selenium substitution subtly modulates the structural, electronic, and catalytic properties of the enzyme. Catalytic activity decreases only 2fold, whereas substrate oxidation becomes partially uncoupled from electron transfer. The structure of mutant C357U, including the active site, is very similar to that of wild-type enzyme and mutant R365L/E366Q. The specific activity of the selenoenzyme mutant C357U is approximately half that of the mutant R365L/E366Q, which is 2fold less active than the wild-type enzyme) [Aldag 2009]; E366Q (site-directed mutagenesis) [Aldag 2009]; R365L (site-directed mutagenesis) [Aldag 2009]; R365L/E366Q (site-directed mutagenesis, the structure of mutant R365L/E366Q is very similar to that of wild-type enzyme and mutant C357U. The specific activity of the selenoenzyme mutant C357U is approximately half that of the mutant R365L/E366Q, which is 2fold less active than the wild-type enzyme) [Aldag 2009]
Variants in Pseudomonas putida: E195C/A199C/C334A (site-directed mutagenesis, substrate and cofactor binding of the mutant compared to the wild-type, overview) [Skinner 2015]
Subunits in Pseudomonas putida: multi-component mixed function monooxygenase consisting of putidaredoxin reductase, MW 47000, putidaredoxin, MW 11700, cytochrome m, MW 50500, Pseudomonas putida PpG786, SDS-PAGE [Gunsalus 1978]; cytochrome P450cam dimerizes via the formation of an intermolecular disulfide bond [Nickerson 1997]; tetramer (crystallization data) [Bell 2003a]; release of the substrate is caused both due to increased solubility of the substrate in solution in presence of alcohol and due to change in the tertiary structure of the active site of the enzyme, addition of alcohols to cytochrome P450cam causes a small change in the secondary structural elements but a significant change in the tertiary structural organization of the enzyme [Murugan 2006]; tertiary and secondary structure of the heme active site, overview [Manna 2006]; secondary structure and localization of perturbation sites of cytochrome b5 and putidaredoxin, overview [Rui 2006]; structural changes upon complex formation between enzyme and cofactor cause an increase in beta-sheets and alpha-helix content, a decrease in population of random coil/3 10-helix structure, a redistribution of turn structures within the interacting proteins and changes in the protonation states or hydrogen-bondonh of amino acid carboxylic side chains [Karyakin 2007]; secondary structure analysis of wild-type and mutant C357M enzymes, overview [Murugan 2005]; wild-type dioxygen complex structure: high occupancy and a ordered structure of the iron-linked dioxygen and two 'catalytic' water molecules that form part of a proton relay system to the iron-linked dioxygen [Nagano 2005]; x * 47000, SDS-PAGE/Coomassie staining [Kim 2009]; the camphor-free structure is in an open conformation characterized by a water-filled channel created by the retraction of the F and G helices, disorder of the B' helix, and loss of the K+ binding. site. Presence of K+ alone does not alter the open conformation, while camphor alone is sufficient for closure of the channel [Lee 2010]; monomer (1 * 46000) [Asciutto 2011]; three-dimensional structure and dynamics of the open and closed states of CYP101A1, NMR analysis and molecular dynamics simulations, overview [Asciutto 2011]; x * 47561.6, recombinant mutant R365L/E366Q, mass spectrometry, x * 47607.4, recombinant mutant C357U, mass spectrometry [Aldag 2009]
Molecular weight in Pseudomonas putida: putidaredoxin reductase: MW 43000 Da, putidaredoxin: MW 12500 Da, cytochrome P450cam: MW 45000 Da, Pseudomonas putida PpG786, ultracentrifugal, diffusion and amino acid analysis [Tyson 1972]; putidaredoxin reductase: MW 45000 Da, putidaredoxin: MW 11000 Da, cytochrome m: MW 44000 Da, Pseudomonas putida PpG786, gel filtration [Gunsalus 1978]; putidaredoxin reductase, MW 43500 Da, putidaredoxin, MW 11594 Da, cytochrome m, MW 45000 Da, Pseudomonas putida PpG786, analytical data [Gunsalus 1978]; FMN-containing NADH-reductase, MW 43500 Da, putidaredoxin, MW 12500 Da, cytochrome P-450cam, MW 45000 Da, Pseudomonas putida C1, ultracentrifugal analysis, gel filtration, end group analysis and quantification of prosthetic group material [Tsai 1971]; multi-component mixed function oxidase, consisting of cytochrome P-450, MW 40000 Da, putidaredoxin and putidaredoxin reductase, slightly smaller than cytochrome P-450, Pseudomonas C1, gel filtration [Katagiri 1968]; 47000 Da (gel filtration) [Kim 2008]; 47000 Da (x * 47000, SDS-PAGE/Coomassie staining) [Kim 2009]; 46000 Da (1 * 46000) [Asciutto 2011]
pH optimum in Pseudomonas putida: 7.4 (assay at) [Tyson 1972, Gelb 1982a, Smith Eble 1984, Tsai 1971, Katagiri 1968, Peterson 1972, Mouri 2006a, Murugan 2006, Hoffmann 2011, Asciutto 2012, Prasad 2011, Vandemeulebroucke 2015, Johnson 2016, Hiruma 2014b, Aldag 2009]; 7 (assay at) [Gunsalus 1978, Gould 1981, Gelb 1982a, Gelb 1982b]; 7.5 (assay at) [Kuznetsov 2006]; 7.4 [OuYang 2006, Purdy 2006, Koe 2005, Murugan 2005, Glascock 2005, Michizoe 2005]; 7.4 (in vivo and in vitro pH optimum) [Mouri 2006b]; 8 (assay at) [Davydov 2005]; 6.2-8 (assay at pH 6.2, pH 7.0, pH 7.4, and pH 8.0) [Spolitak 2005]; 7.2 (assay at) [Kelly 2015, Eichler 2016]; 7-7.4 (assay at) [Basom 2015]
pH range in Pseudomonas putida: pH profile [Purdy 2006, Mouri 2006b]

Enzyme: EC 1.14.15.1: camphor 5-monooxygenase.

References:
[Tyson 1972] Tyson, C.T.; Lipscomb, J.D.; Gunsalus, I.C. The role of putidaredoxin and P450 cam in methylene hydroxylation (1972), J. Biol. Chem., 247, 5777-5784.
[Gunsalus 1978] Gunsalus, I.C.; Wagner, G.C. Bacterial P-450cam methylene monooxygenase components: cytochrome m, putidaredoxin, and putidaredoxin reductase (1978), Methods Enzymol., 52, 166-188.
[Gould 1981] Gould, P.V.; Gelb, M.H.; Sligar, S.G. Interaction of 5-bromocamphor with cytochrome P-450 cam. Production of 5-ketocamphor from a mixed spin state hemoprotein (1981), J. Biol. Chem., 256, 6686-6691.
[Gelb 1982a] Gelb, M.H.; Mälkönen, P.; Sligar, S.G. Cytochrome P450cam catalyzed epoxidation of dehydrocamphor (1982), Biochem. Biophys. Res. Commun., 104, 853-858.
[Smith Eble 1984] Smith Eble, K.; Dawson, J.H. Novel reactivity of cytochrome P-450-CAM. Methyl hydroxylation of 5,5-difluorocamphor (1984), J. Biol. Chem., 259, 14389-14393.
[Gelb 1982b] Gelb, M.H.; Heimbrook, D.C.; Mälkönen, P.; Sligar, S.G. Stereochemistry and deuterium isotope effects in camphor hydroxylation by the cytochrome P450cam monoxygenase system (1982), Biochemistry, 21, 370-377.
[Tsai 1971] Tsai, R.L.; Gunsalus, I.C.; Dus, K. Composition and structure of camphor hydroxylase components and homology between putidaredoxin and adrenodoxin (1971), Biochem. Biophys. Res. Commun., 45, 1300-1306.
[Katagiri 1968] Katagiri, M.; Ganguli, B.N.; Gunsalus, I.C. Reduction of palmitoyl dihydroxyacetone phosphate by mitochondria (1968), J. Biol. Chem., 243, 3542-3555.
[Peterson 1972] Peterson, J.A.; Ishimura, Y.; Griffith, B.W. Pseudomonas putida cytochrome P-450: characterization of an oxygenated form of the hemoprotein (1972), Arch. Biochem. Biophys., 149, 197-208.
[Nickerson 1997] Nickerson, D.P.; Wong, L.L. The dimerization of Pseudomonas putida cytochrome P450cam: practical consequences and engineering of a monomeric enzyme (1997), Protein Eng., 10, 1357-1361.
[Bell 2003a] Bell, S.G.; Chen, X.; Xu, F.; Rao, Z.; Wong, L.L. Engineering substrate recognition in catalysis by cytochrome P450cam (2003), Biochem. Soc. Trans., 31, 558-562.
[Bell 2003b] Bell, S.G.; Chen, X.; Sowden, R.J.; Xu, F.; Williams, J.N.; Wong, L.L.; Rao, Z. Molecular recognition in (+)-alpha-pinene oxidation by cytochrome P450cam (2003), J. Am. Chem. Soc., 125, 705-714.
[Wei 2005] Wei, J.Y.; Pochapsky, T.C.; Pochapsky, S.S. Detection of a high-barrier conformational change in the active site of cytochrome P450cam upon binding of putidaredoxin (2005), J. Am. Chem. Soc., 127, 6974-6976.
[Tosha 2004] Tosha, T.; Yoshioka, S.; Ishimori, K.; Morishima, I. L358P mutation on cytochrome P450cam simulates structural changes upon putidaredoxin binding: the structural changes trigger electron transfer to oxy-P450cam from electron donors (2004), J. Biol. Chem., 279, 42836-42843.
[Mouri 2006a] Mouri, T.; Michizoe, J.; Ichinose, H.; Kamiya, N.; Goto, M. A recombinant Escherichia coli whole cell biocatalyst harboring a cytochrome P450cam monooxygenase system coupled with enzymatic cofactor regeneration (2006), Appl. Microbiol. Biotechnol., 72, 514-520.
[Murugan 2006] Murugan, R.; Mazumdar, S. Effect of alcohols on binding of camphor to cytochrome P450cam: spectroscopic and stopped flow transient kinetic studies (2006), Arch. Biochem. Biophys., 455, 154-162.
[Kuznetsov 2006] Kuznetsov, V.Y.; Poulos, T.L.; Sevrioukova, I.F. Putidaredoxin-to-cytochrome P450cam electron transfer: differences between the two reductive steps required for catalysis (2006), Biochemistry, 45, 11934-11944.
[Manna 2006] Manna, S.K.; Mazumdar, S. Role of threonine 101 on the stability of the heme active site of cytochrome P450cam: multiwavelength circular dichroism studies (2006), Biochemistry, 45, 12715-12722.
[OuYang 2006] OuYang, B.; Pochapsky, S.S.; Pagani, G.M.; Pochapsky, T.C. Specific effects of potassium ion binding on wild-type and L358P cytochrome P450cam (2006), Biochemistry, 45, 14379-14388.
[Purdy 2006] Purdy, M.M.; Koo, L.S.; Montellano, P.R.; Klinman, J.P. Mechanism of O2 activation by cytochrome P450cam studied by isotope effects and transient state kinetics (2006), Biochemistry, 45, 15793-15806.
[Rui 2006] Rui, L.; Pochapsky, S.S.; Pochapsky, T.C. Comparison of the complexes formed by cytochrome P450cam with cytochrome b5 and putidaredoxin, two effectors of camphor hydroxylase activity (2006), Biochemistry, 45, 3887-3897.
[Karyakin 2007] Karyakin, A.; Motiejunas, D.; Wade, R.C.; Jung, C. FTIR studies of the redox partner interaction in cytochrome P450: the Pdx-P 450cam couple (2007), Biochim. Biophys. Acta, 1770, 420-431.
[Mouri 2006b] Mouri, T.; Kamiya, N.; Goto, M. Increasing the catalytic performance of a whole cell biocatalyst harboring a cytochrome p450cam system by stabilization of an electron transfer component (2006), Biotechnol. Lett., 28, 1509-1513.
[Koe 2005] Koe, G.S.; Vilker, V.L. Effect of oxygen on the dehalogenation of 1,2-dibromo-3-chloropropane by cytochrome P450cam (CYP101) (2005), Biotechnol. Prog., 21, 1119-1127.
[Celik 2005] Celik, A.; Speight, R.E.; Turner, N.J. Identification of broad specificity P450CAM variants by primary screening against indole as substrate (2005), Chem. Commun. (Camb. ), 2005, 3652-3654.
[Murugan 2005] Murugan, R.; Mazumdar, S. Structure and redox properties of the haem centre in the C357M mutant of cytochrome P450cam (2005), ChemBioChem, 6, 1204-1211.
[Davydov 2005] Davydov, R.; Perera, R.; Jin, S.; Yang, T.C.; Bryson, T.A.; Sono, M.; Dawson, J.H.; Hoffman, B.M. Substrate modulation of the properties and reactivity of the oxy-ferrous and hydroperoxo-ferric intermediates of cytochrome P450cam as shown by cryoreduction-EPR/ENDOR spectroscopy (2005), J. Am. Chem. Soc., 127, 1403-1413.
[Spolitak 2005] Spolitak, T.; Dawson, J.H.; Ballou, D.P. Reaction of ferric cytochrome P450cam with peracids: kinetic characterization of intermediates on the reaction pathway (2005), J. Biol. Chem., 280, 20300-20309.
[Nagano 2005] Nagano, S.; Poulos, T.L. Crystallographic study on the dioxygen complex of wild-type and mutant cytochrome P450cam. Implications for the dioxygen activation mechanism (2005), J. Biol. Chem., 280, 31659-31663.
[Glascock 2005] Glascock, M.C.; Ballou, D.P.; Dawson, J.H. Direct observation of a novel perturbed oxyferrous catalytic intermediate during reduced putidaredoxin-initiated turnover of cytochrome P-450-CAM: probing the effector role of putidaredoxin in catalysis (2005), J. Biol. Chem., 280, 42134-42141.
[Michizoe 2005] Michizoe, J.; Ichinose, H.; Kamiya, N.; Maruyama, T.; Goto, M. Functionalization of the cytochrome P450cam monooxygenase system in the cell-like aqueous compartments of water-in-oil emulsions (2005), J. Biosci. Bioeng., 99, 12-17.
[Spolitak 2006] Spolitak, T.; Dawson, J.H.; Ballou, D.P. Rapid kinetics investigations of peracid oxidation of ferric cytochrome P450cam: nature and possible function of compound ES (2006), J. Inorg. Biochem., 100, 2034-2044.
[Hirao 2006] Hirao, H.; Kumar, D.; Shaik, S. On the identity and reactivity patterns of the "second oxidant" of the T252A mutant of cytochrome P450cam in the oxidation of 5-methylenenylcamphor (2006), J. Inorg. Biochem., 100, 2054-2068.
[Verras 2006] Verras, A.; Alian, A.; de Montellano, P.R. Cytochrome P450 active site plasticity: attenuation of imidazole binding in cytochrome P450(cam) by an L244A mutation (2006), Protein Eng. Des. Sel., 19, 491-496.
[Kim 2008] Kim, D.; Heo, Y.S.; Ortiz de Montellano, P.R. Efficient catalytic turnover of cytochrome P450(cam) is supported by a T252N mutation (2008), Arch. Biochem. Biophys., 474, 150-156.
[Pochapsky 2009] Pochapsky, S.S.; Dang, M.; OuYang, B.; Simorellis, A.K.; Pochapsky, T.C. Redox-dependent dynamics in cytochrome P450cam (2009), Biochemistry, 48, 4254-4261.
[Behera 2008] Behera, R.K.; Mazumdar, S. Roles of two surface residues near the access channel in the substrate recognition by cytochrome P450cam (2008), Biophys. Chem., 135, 1-6.
[Kim 2009] Kim, D.; Ortiz de Montellano, P.R. Tricistronic overexpression of cytochrome P450cam, putidaredoxin, and putidaredoxin reductase provides a useful cell-based catalytic system (2009), Biotechnol. Lett., 31, 1427-1431.
[Hayashi 2009] Hayashi, T.; Harada, K.; Sakurai, K.; Shimada, H.; Hirota, S. A role of the heme-7-propionate side chain in cytochrome P450cam as a gate for regulating the access of water molecules to the substrate-binding site (2009), J. Am. Chem. Soc., 131, 1398-1400.
[Spolitak 2008] Spolitak, T.; Dawson, J.H.; Ballou, D.P. Replacement of tyrosine residues by phenylalanine in cytochrome P450cam alters the formation of Cpd II-like species in reactions with artificial oxidants (2008), J. Biol. Inorg. Chem., 13, 599-611.
[OuYang 2008] OuYang, B.; Pochapsky, S.S.; Dang, M.; Pochapsky, T.C. A functional proline switch in cytochrome P450cam (2008), Structure, 16, 916-923.
[Lee 2010] Lee, Y.T.; Wilson, R.F.; Rupniewski, I.; Goodin, D.B. P450cam visits an open conformation in the absence of substrate (2010), Biochemistry, 49, 3412-3419.
[Asciutto 2011] Asciutto, E.K.; Dang, M.; Pochapsky, S.S.; Madura, J.D.; Pochapsky, T.C. Experimentally restrained molecular dynamics simulations for characterizing the open states of cytochrome P450cam (2011), Biochemistry, 50, 1664-1671.
[Hoffmann 2011] Hoffmann, G.; Boensch, K.; Greiner-Stoeffele, T.; Ballschmiter, M. Changing the substrate specificity of P450cam towards diphenylmethane by semi-rational enzyme engineering (2011), Protein Eng. Des. Sel., 24, 439-446.
[Asciutto 2012] Asciutto, E.K.; Young, M.J.; Madura, J.; Pochapsky, S.S.; Pochapsky, T.C. Solution structural ensembles of substrate-free cytochrome P450(cam) (2012), Biochemistry, 51, 3383-3393.
[Prasad 2011] Prasad, B.; Rojubally, A.; Plettner, E. Identification of camphor oxidation and reduction products in Pseudomonas putida: new activity of the cytochrome P450cam system (2011), J. Chem. Ecol., 37, 657-667.
[Dang 2011] Dang, M.; Pochapsky, S.; Pochapsky, T. Spring-loading the active site of cytochrome P450 cam (2011), Metallomics, 3, 339-343.
[Kelly 2015] Kelly, P.; Eichler, A.; Herter, S.; Kranz, D.; Turner, N.; Flitsch, S. Active site diversification of P450cam with indole generates catalysts for benzylic oxidation reactions (2015), Beilstein J. Org. Chem., 11, 1713-1720 .
[Vandemeulebroucke 2015] Vandemeulebroucke, A.; Aldag, C.; Stiebritz, M.; Reiher, M.; Hilvert, D. Kinetic consequences of introducing a proximal selenocysteine ligand into cytochrome P450cam (2015), Biochemistry, 54, 6692-6703 .
[Basom 2017] Basom, E.; Manifold, B.; Thielges, M. Conformational heterogeneity and the affinity of substrate molecular recognition by cytochrome P450cam (2017), Biochemistry, 56, 3248-3256 .
[Liou 2017] Liou, S.H.; Myers, W.K.; Oswald, J.D.; Britt, R.D.; Goodin, D.B. Putidaredoxin binds to the same site on cytochrome P450cam in the open and closed conformation (2017), Biochemistry, 56, 4371-4378 .
[Kammoonah 2018] Kammoonah, S.; Prasad, B.; Balaraman, P.; Mundhada, H.; Schwaneberg, U.; Plettner, E. Selecting of a cytochrome P450cam SeSaM library with 3-chloroindole and endosulfan - Identification of mutants that dehalogenate 3-chloroindole (2018), Biochim. Biophys. Acta, 1866, 68-79 .
[Johnson 2016] Johnson, E.O.; Wong, L.L. Partial fusion of a cytochrome P450 system by carboxy-terminal attachment of putidaredoxin reductase to P450cam (CYP101A1) (2016), Catal. Sci. Technol., 6, 7549-7560 .
[Hiruma 2014b] Hiruma, Y.; Gupta, A.; Kloosterman, A.; Olijve, C.; Oelmez, B.; Hass, M.; Ubbink, M. Hot-spot residues in the cytochrome P450cam-putidaredoxin binding interface (2014), ChemBioChem, 15, 80-86 .
[Eichler 2016] Eichler, A.; Gricman, Å.; Herter, S.; Kelly, P.; Turner, N.; Pleiss, J.; Flitsch, S. Enantioselective benzylic hydroxylation catalysed by P450 monooxygenases characterisation of a P450cam mutant library and molecular modelling (2016), ChemBioChem, 17, 426-432 .
[Wang 2015] Wang, B.; Li, C.; Dubey, K.D.; Shaik, S. Quantum mechanical/molecular mechanical calculated reactivity networks reveal how cytochrome P450cam and its T252A mutant select their oxidation pathways (2015), J. Am. Chem. Soc., 137, 7379-7390 .
[Basom 2015] Basom, E.; Spearman, J.; Thielges, M. Conformational landscape and the selectivity of cytochrome P450cam (2015), J. Phys. Chem. B, 119, 6620-6627 .
[Aldag 2009] Aldag, C.; Gromov, I.A.; Garcia-Rubio, I.; von Koenig, K.; Schlichting, I.; Jaun, B.; Hilvert, D. Probing the role of the proximal heme ligand in cytochrome P450cam by recombinant incorporation of selenocysteine (2009), Proc. Natl. Acad. Sci. USA, 106, 5481-5486 .
[Skinner 2015] Skinner, S.; Liu, W.; Hiruma, Y.; Timmer, M.; Blok, A.; Hass, M.; Ubbink, M. Delicate conformational balance of the redox enzyme cytochrome P450cam (2015), Proc. Natl. Acad. Sci. USA, 112, 9022-9027 .